A mathematical model

73. r62: hC5b7 fluid => C5b7 micelle
   rate = mw4a33023d_60d3_4915_a356_89771074f7b0 * mw79b1ce63_51ab_4c88_a460_e12be49c5a19 * mwef98751d_9cf8_4ecb_b595_071c7e716acf
74. r63: hC5b7 fluid + C8 <=> C5b8 fluid
   rate = (mw5ec696d5_a3af_491d_bad3_8541ade7e7fd * mw79b1ce63_51ab_4c88_a460_e12be49c5a19 * mwddb49778_4c57_4d0c_a3ff_92a212c4fd3d - mwde0f24ed_942e_4c3d_95ff_91e3989bdcbc * mwd29c8155_ac60_4f39_8c55_440d0e111284) * mwef98751d_9cf8_4ecb_b595_071c7e716acf
75. r64: hC5b7 fluid + Cn <=> CnC5b7 fluid
   rate = (mw43bbb1f1_0db0_499b_96b5_1c845a7a3a58 * mw79b1ce63_51ab_4c88_a460_e12be49c5a19 * mw6fd7f469_92b9_455e_8a19_caf1e226e786 - mw2ad38348_88e8_4040_8c8c_849a3bd10f06 * mw23913c08_8d46_4419_b293_23428518c2b1) * mwef98751d_9cf8_4ecb_b595_071c7e716acf
76. r65: hC5b7 fluid + Vn <=> VnC5b7 fluid
   rate = (mwa0b4b5f8_b3f5_4184_ac93_fd2e6c9f19b1 * mw79b1ce63_51ab_4c88_a460_e12be49c5a19 * mw16ffea05_64b9_43aa_b523_bfec6176e2d6 - mwbc6b4537_12f4_44d7_84d7_8f2a5e862456 * mw6e1eebae_29d8_403d_bb6f_5531a1320ed2) * mwef98751d_9cf8_4ecb_b595_071c7e716acf
77. r66: C5b7 host + C8 => C5b8 host
   rate = mw5ec696d5_a3af_491d_bad3_8541ade7e7fd * mw5cad73b3_3cee_4c20_90df_648c11966703 * mwddb49778_4c57_4d0c_a3ff_92a212c4fd3d * mwef98751d_9cf8_4ecb_b595_071c7e716acf
78. r67: C5b8 host + C9 => C5b9_1 host
   rate = mwd7857b79_41b8_459f_84bc_ed2d1e06a781 * mw504d23f0_0d5d_43e1_9d05_1898ae6b302a * mwe8301fc6_ff14_4c1d_a2a6_31ac3bbb656b * mwef98751d_9cf8_4ecb_b595_071c7e716acf
79. r67_1: C5b9_1 host + C9 => C5b9_2 host
   rate = mwd7857b79_41b8_459f_84bc_ed2d1e06a781 * mw2e6d2a87_5c55_4781_8fdb_5b7492da4c35 * mwe8301fc6_ff14_4c1d_a2a6_31ac3bbb656b * mwef98751d_9cf8_4ecb_b595_071c7e716acf
80. r67_2: C5b9_2 host + C9 => C5b9_3 host
   rate = mwd7857b79_41b8_459f_84bc_ed2d1e06a781 * mw0d40ead7_7809_45b0_a89a_5de4a6d1e08b * mwe8301fc6_ff14_4c1d_a2a6_31ac3bbb656b * mwef98751d_9cf8_4ecb_b595_071c7e716acf
81. r67_3: C5b9_3 host + C9 => C5b9_4 host
   rate = mwd7857b79_41b8_459f_84bc_ed2d1e06a781 * mwbb4f57b2_2613_4ecd_a5ee_902a7fd5a1d5 * mwe8301fc6_ff14_4c1d_a2a6_31ac3bbb656b * mwef98751d_9cf8_4ecb_b595_071c7e716acf
82. r67_4: C5b9_4 host + C9 => C5b9_5 host
   rate = mwd7857b79_41b8_459f_84bc_ed2d1e06a781 * mw457c13a0_37c5_4c23_bf1e_164cb8366d04 * mwe8301fc6_ff14_4c1d_a2a6_31ac3bbb656b * mwef98751d_9cf8_4ecb_b595_071c7e716acf
83. r67_5: C5b9_5 host + C9 => C5b9_6 host
   rate = mwd7857b79_41b8_459f_84bc_ed2d1e06a781 * mw75cd79c3_a5d3_408e_86f5_c5c6b55d2511 * mwe8301fc6_ff14_4c1d_a2a6_31ac3bbb656b * mwef98751d_9cf8_4ecb_b595_071c7e716acf
84. r67_6: C5b9_6 host + C9 => C5b9_7 host
   rate = mwd7857b79_41b8_459f_84bc_ed2d1e06a781 * mw3e23e5b3_15bb_4865_94b9_299046c51a65 * mwe8301fc6_ff14_4c1d_a2a6_31ac3bbb656b * mwef98751d_9cf8_4ecb_b595_071c7e716acf
85. r67_7: C5b9_7 host + C9 => C5b9_8 host
   rate = mwd7857b79_41b8_459f_84bc_ed2d1e06a781 * mw3bb023e0_fb8b_457d_b368_01639e345c6c * mwe8301fc6_ff14_4c1d_a2a6_31ac3bbb656b * mwef98751d_9cf8_4ecb_b595_071c7e716acf
86. r67_8: C5b9_8 host + C9 => C5b9_9 host
   rate = mwd7857b79_41b8_459f_84bc_ed2d1e06a781 * mw86af4095_7999_4673_a734_e1b13d33fbea * mwe8301fc6_ff14_4c1d_a2a6_31ac3bbb656b * mwef98751d_9cf8_4ecb_b595_071c7e716acf
87. r67_9: C5b9_9 host + C9 => C5b9_10 host
   rate = mwd7857b79_41b8_459f_84bc_ed2d1e06a781 * mwea42803e_8cad_47dd_93e8_f21d75bb0907 * mwe8301fc6_ff14_4c1d_a2a6_31ac3bbb656b * mwef98751d_9cf8_4ecb_b595_071c7e716acf
88. r67_10: C5b9_10 host + C9 => C5b9_11 host
   rate = mwd7857b79_41b8_459f_84bc_ed2d1e06a781 * mw74998558_8714_4f1d_81ad_9c59ff1fa095 * mwe8301fc6_ff14_4c1d_a2a6_31ac3bbb656b * mwef98751d_9cf8_4ecb_b595_071c7e716acf
89. r67_11: C5b9_11 host + C9 => C5b9_12 host
   rate = mwd7857b79_41b8_459f_84bc_ed2d1e06a781 * mw9e771669_4aec_47f9_ab6e_febad25ff1bb * mwe8301fc6_ff14_4c1d_a2a6_31ac3bbb656b * mwef98751d_9cf8_4ecb_b595_071c7e716acf
90. r67_12: C5b9_12 host + C9 => C5b9_13 host
   rate = mwd7857b79_41b8_459f_84bc_ed2d1e06a781 * mwada3f452_02a7_4e75_b4d1_35f9149aa91c * mwe8301fc6_ff14_4c1d_a2a6_31ac3bbb656b * mwef98751d_9cf8_4ecb_b595_071c7e716acf
91. r67_13: C5b9_13 host + C9 => C5b9_14 host
   rate = mwd7857b79_41b8_459f_84bc_ed2d1e06a781 * mwa2f44ef5_5c8f_48c8_b3ad_a1669c4d30fe * mwe8301fc6_ff14_4c1d_a2a6_31ac3bbb656b * mwef98751d_9cf8_4ecb_b595_071c7e716acf
92. r67_14: C5b9_14 host + C9 => C5b9_15 host
   rate = mwd7857b79_41b8_459f_84bc_ed2d1e06a781 * mwa833298c_146a_4a3d_8359_d1673ac3bb3b * mwe8301fc6_ff14_4c1d_a2a6_31ac3bbb656b * mwef98751d_9cf8_4ecb_b595_071c7e716acf
93. r67_15: C5b9_15 host + C9 => C5b9_16 host
   rate = mwd7857b79_41b8_459f_84bc_ed2d1e06a781 * mwb0ac3a1e_9abb_435f_b666_995e4c145eb2 * mwe8301fc6_ff14_4c1d_a2a6_31ac3bbb656b * mwef98751d_9cf8_4ecb_b595_071c7e716acf
94. r67_16: C5b9_16 host + C9 => C5b9_17 host
   rate = mwd7857b79_41b8_459f_84bc_ed2d1e06a781 * mwbb543fdf_7320_4956_bd1a_e0e4c44a99e6 * mwe8301fc6_ff14_4c1d_a2a6_31ac3bbb656b * mwef98751d_9cf8_4ecb_b595_071c7e716acf
95. r68: C5b9_17 host + C9 => MAC host
   rate = mwd7857b79_41b8_459f_84bc_ed2d1e06a781 * mwca314b47_f803_4e4b_a9cf_ce8884cec414 * mwe8301fc6_ff14_4c1d_a2a6_31ac3bbb656b * mwef98751d_9cf8_4ecb_b595_071c7e716acf
96. r69: C5b9_1 host + CD59 <=> CD59C5b9_1 host
   rate = (mw60ecee4f_f51e_485b_9d62_e70bb3330d20 * mw2e6d2a87_5c55_4781_8fdb_5b7492da4c35 * mw1e5a5d89_564c_4116_b868_3a7bcddcdb3c - mwbaa06f9c_0ff7_47b2_8dee_48373e59a0f5 * mwceea3ff1_7db6_415b_9b1c_4ed21429c9be) * mwef98751d_9cf8_4ecb_b595_071c7e716acf
97. r70: VnC5b7 fluid + C8 <=> VnC5b8 fluid
   rate = (mw1afc57ad_b4f0_4bdc_8f9b_0cee9b31f2d8 * mw6e1eebae_29d8_403d_bb6f_5531a1320ed2 * mwddb49778_4c57_4d0c_a3ff_92a212c4fd3d - mwa246b09d_5857_4d69_b780_6b0fe0774ac6 * mw2321a44e_49ca_4db9_9099_233db363af8d) * mwef98751d_9cf8_4ecb_b595_071c7e716acf
98. r71: VnC5b8 fluid + C9 <=> VnC5b9_1 fluid
   rate = (mw4b334ab2_2297_4b38_993a_9166277c01a6 * mw2321a44e_49ca_4db9_9099_233db363af8d * mwe8301fc6_ff14_4c1d_a2a6_31ac3bbb656b - mw4a96e3b3_a97b_48ae_b499_de77173fb503 * mw70dc8038_ce97_4f14_9458_f49661dcd6e4) * mwef98751d_9cf8_4ecb_b595_071c7e716acf
99. r72: CnC5b7 fluid + C8 <=> CnC5b8 fluid
   rate = (mw9291197d_6161_4e8f_9bd7_b46f627c09e3 * mw23913c08_8d46_4419_b293_23428518c2b1 * mwddb49778_4c57_4d0c_a3ff_92a212c4fd3d - mwfa5cc378_b8c7_4fff_935d_6f0f09506e10 * mwa81c95a2_71de_49ae_89f2_b85176d03d5f) * mwef98751d_9cf8_4ecb_b595_071c7e716acf
100. r73: CnC5b8 fluid + C9 <=> CnC5b9_1 fluid
   rate = (mwbe989754_6533_41eb_bcf1_b84776f851bc * mwa81c95a2_71de_49ae_89f2_b85176d03d5f * mwe8301fc6_ff14_4c1d_a2a6_31ac3bbb656b - mw4672417f_a8c6_46fe_be2f_9b56939122df * mw67bd76c0_52c2_48ce_aeef_63210b2f2f60) * mwef98751d_9cf8_4ecb_b595_071c7e716acf
101. r74: C5b8 fluid + C9 <=> C5b9_1 fluid
   rate = (mwd7857b79_41b8_459f_84bc_ed2d1e06a781 * mwd29c8155_ac60_4f39_8c55_440d0e111284 * mwe8301fc6_ff14_4c1d_a2a6_31ac3bbb656b - mw932b2c95_1115_419a_b4ac_6470d3ef9ea7 * mwf78c6bc9_e590_44fb_b184_93a21c9a7eb1) * mwef98751d_9cf8_4ecb_b595_071c7e716acf
102. r25_rev: C3bBbH fluid => C3bBb fluid + H
   rate = mwd2ddb942_886d_4c24_812c_71f71a4dbe42 * mwe08aaf96_05e2_4a8c_bab4_1d11a6d27916 * mwef98751d_9cf8_4ecb_b595_071c7e716acf
103. r42_rev: C3bBbH host => C3bBb host + H
   rate = mwd2ddb942_886d_4c24_812c_71f71a4dbe42 * mwe3ea3c89_328c_4b6e_b7a1_0bddff9ce9f2 * mwef98751d_9cf8_4ecb_b595_071c7e716acf
104. r55_rev: C3bBbC3bH host => C3bBbC3b host + H
   rate = mwd2ddb942_886d_4c24_812c_71f71a4dbe42 * mwb776c6b5_d6ae_4614_a249_c952eb798cdf * mwef98751d_9cf8_4ecb_b595_071c7e716acf
105. r26_rev: C3bBbCR1 fluid => CR1 + C3bBb fluid
   rate = mwd947baaf_aadb_4cdd_8ba3_7a13b9b61203 * mwab6f4117_64b9_4a3f_9fe5_046dd7dcc4be * mwef98751d_9cf8_4ecb_b595_071c7e716acf
106. r43_rev: C3bBbCR1 host => C3bBb host + CR1
   rate = mwd947baaf_aadb_4cdd_8ba3_7a13b9b61203 * mw8da08d36_4420_4d64_b336_a6916df622e0 * mwef98751d_9cf8_4ecb_b595_071c7e716acf
107. r53_rev: C3bBbC3bCR1 host => C3bBbC3b host + CR1
   rate = mwd947baaf_aadb_4cdd_8ba3_7a13b9b61203 * mwab053a3e_49bd_4f45_977f_db227fbdb4be * mwef98751d_9cf8_4ecb_b595_071c7e716acf
108. r44_rev: C3bBbDAF host => C3bBb host + DAF
   rate = mw98065bfd_5ae9_478e_97f9_53a8135bca1f * mw68bf421c_bea5_474b_adcc_60a9a55e1a98 * mwef98751d_9cf8_4ecb_b595_071c7e716acf
109. r54_rev: C3bBbC3bDAF host => C3bBbC3b host + DAF
   rate = mw98065bfd_5ae9_478e_97f9_53a8135bca1f * mw0e1fadb2_05f4_4dba_8012_ae1075854417 * mwef98751d_9cf8_4ecb_b595_071c7e716acf
110. pr21_rev: C3bBbP host => C3bBb host + P
   rate = mw2760a722_4da9_4006_9f3d_49f86d1bc4a4 * mw18fb4557_34fe_4ff0_b4e8_2c56baca7316 * mwef98751d_9cf8_4ecb_b595_071c7e716acf
111. r40_properdin: C3bBbC3bP host => Bb + C3b host + C3b fluid + P
   rate = mw0fb627cf_cad1_44d2_a640_16694e717805 * mwcd84bc51_91c1_45ae_a937_d0621076ff55 * mwef98751d_9cf8_4ecb_b595_071c7e716acf
112. p_cell_turnover_Surface: (nothing) => Surface host
   rate = mw5f7d4e4a_658b_4f53_8121_a90d7fd479bc * mwef98751d_9cf8_4ecb_b595_071c7e716acf
113. e_cell_turnover_Surface: Surface host => (nothing)
   rate = mw2c24dcd1_8d05_4ff8_a502_0492c1b800b9 * (mw9a46072f_bd06_49a0_9168_098c326ad662 + mw4ca3f17c_ff33_438f_857f_fff5b7fbd95e) * mwef98751d_9cf8_4ecb_b595_071c7e716acf
114. p1: (nothing) => C3
   rate = mw81b745b9_cdfb_413c_b6f7_55c8ecad7205 * mwef98751d_9cf8_4ecb_b595_071c7e716acf
115. p2: (nothing) => C5
   rate = mwdfc57cc9_ebb2_4958_9b81_244f2e4e6d55 * mwef98751d_9cf8_4ecb_b595_071c7e716acf
116. p3: (nothing) => C6
   rate = mw08d2d946_5e95_46f8_9089_15709fe41ff3 * mwef98751d_9cf8_4ecb_b595_071c7e716acf
117. p4: (nothing) => C7
   rate = mwd21a613b_e2e8_422b_810b_52f8f2fb8bd2 * mwef98751d_9cf8_4ecb_b595_071c7e716acf
118. p5: (nothing) => C8
   rate = mw4106c9af_b7bc_43af_8bfa_b01deaf4cea4 * mwef98751d_9cf8_4ecb_b595_071c7e716acf
119. p6: (nothing) => C9
   rate = mw9d3fcc72_1681_4bc6_9836_7e5d3ee6c726 * mwef98751d_9cf8_4ecb_b595_071c7e716acf
120. p7: (nothing) => B
   rate = mw56379ed2_6a1b_441f_b468_a52940c1c5a6 * mwef98751d_9cf8_4ecb_b595_071c7e716acf
121. p8: (nothing) => D
   rate = mw0c7ec6de_0778_4fc4_bc4b_1a52c9aa159e * mwef98751d_9cf8_4ecb_b595_071c7e716acf
122. p9: (nothing) => P
   rate = mw7e81fea8_cb80_4409_a5b4_5f75ab5c118c * mwef98751d_9cf8_4ecb_b595_071c7e716acf
123. p10: (nothing) => I
   rate = mwac8afe7a_4145_4cc2_8e78_a500aef65131 * mwef98751d_9cf8_4ecb_b595_071c7e716acf
124. p11: (nothing) => H
   rate = mwe870f6be_a09c_4fc3_b70a_ff7cb7aa5c26 * mwef98751d_9cf8_4ecb_b595_071c7e716acf
125. p12: (nothing) => Vn
   rate = mw5bf96824_54eb_450e_9247_68c4b4feb827 * mwef98751d_9cf8_4ecb_b595_071c7e716acf
126. p13: (nothing) => Cn
   rate = mwf88ce6f3_bd03_4f11_9b04_e84cd3730a0e * mwef98751d_9cf8_4ecb_b595_071c7e716acf
127. p14: (nothing) => CR1
   rate = mwca13017f_8598_4487_b1ca_0d3725302b9c * mwef98751d_9cf8_4ecb_b595_071c7e716acf
128. p15: (nothing) => DAF
   rate = mw06f210b9_d0a5_4ac5_bde1_1ee290aba337 * mwef98751d_9cf8_4ecb_b595_071c7e716acf
129. p16: (nothing) => CD59
   rate = mw1e6057f1_e777_44c9_8288_c6294f644cb0 * mwef98751d_9cf8_4ecb_b595_071c7e716acf
130. e1: C3 => (nothing)
   rate = mwad719b28_6c64_4ed9_a697_6f19d34a95c1 * mw5a7435f3_c5dc_4710_9083_ed1604500473 * mwef98751d_9cf8_4ecb_b595_071c7e716acf
131. e2: C5 => (nothing)
   rate = mw5210442a_881c_4fda_870b_2601c91b5614 * mw9da50004_f1b0_4c8d_b881_a7ce34c4a3e7 * mwef98751d_9cf8_4ecb_b595_071c7e716acf
132. e3: C6 => (nothing)
   rate = mwb1137e56_3ec1_4117_99af_4ed7d0677174 * mw66d023ca_a09b_4f02_b409_c90b4fc18a5f * mwef98751d_9cf8_4ecb_b595_071c7e716acf
133. e4: C7 => (nothing)
   rate = mwe1946e1d_b8e1_498a_a692_fe04a324731b * mwb9bb759d_5075_4343_a9d6_37b5694f7675 * mwef98751d_9cf8_4ecb_b595_071c7e716acf
134. e5: C8 => (nothing)
   rate = mwddb49778_4c57_4d0c_a3ff_92a212c4fd3d * mw01a63519_8bdb_4af7_ae1a_0d2fa9ddc84f * mwef98751d_9cf8_4ecb_b595_071c7e716acf
135. e6: C9 => (nothing)
   rate = mwe8301fc6_ff14_4c1d_a2a6_31ac3bbb656b * mw44531e56_3fef_4346_92a9_ca7b1e6fcf84 * mwef98751d_9cf8_4ecb_b595_071c7e716acf
136. e7: B => (nothing)
   rate = mwc3729905_5e61_4cca_b5f2_565b19ababb4 * mw6cf20188_000a_4422_9d45_7a6e2c48284b * mwef98751d_9cf8_4ecb_b595_071c7e716acf
137. e8: D => (nothing)
   rate = mw96d04a82_c2a5_49e8_b6dd_cc342aaddf92 * mwbb756740_4984_4c18_9554_97a36c1c53f6 * mwef98751d_9cf8_4ecb_b595_071c7e716acf
138. e9: P => (nothing)
   rate = mw87cd25f2_00a3_4fa4_bd58_e08bf0e6c6b0 * mwf86c3223_7efa_4970_9c04_9fde66de2503 * mwef98751d_9cf8_4ecb_b595_071c7e716acf
139. e10: I => (nothing)
   rate = mwc2cb0f06_03d4_46b9_85ea_a3c03ffd7b23 * mw785dcf51_e93a_4222_851c_41ec44a44066 * mwef98751d_9cf8_4ecb_b595_071c7e716acf
140. e11: H => (nothing)
   rate = mw9e59d710_7556_4206_86b5_0a7607471950 * mwfed7e3c1_99a1_4c77_bbb3_ba235caa2d00 * mwef98751d_9cf8_4ecb_b595_071c7e716acf
141. e12: Vn => (nothing)
   rate = mw16ffea05_64b9_43aa_b523_bfec6176e2d6 * mw87fed0d9_c9da_48f2_9608_bffe83ab2c4e * mwef98751d_9cf8_4ecb_b595_071c7e716acf
142. e13: Cn => (nothing)
   rate = mw6fd7f469_92b9_455e_8a19_caf1e226e786 * mw63236921_79f4_49e5_85dd_1370c2662e4b * mwef98751d_9cf8_4ecb_b595_071c7e716acf
143. e14: CR1 => (nothing)
   rate = mw77e4f0c3_45f6_47b3_8b14_283a2f78d947 * (mw7e23d4ec_92fa_46ba_8eb8_290b29fb8a77 + mw4ca3f17c_ff33_438f_857f_fff5b7fbd95e) * mwef98751d_9cf8_4ecb_b595_071c7e716acf
144. e15: CD59 => (nothing)
   rate = mw1e5a5d89_564c_4116_b868_3a7bcddcdb3c * (mwc8dab3e1_1883_4062_b242_ae773ec88a1d + mw4ca3f17c_ff33_438f_857f_fff5b7fbd95e) * mwef98751d_9cf8_4ecb_b595_071c7e716acf
145. e16: DAF => (nothing)
   rate = mwb77f7a98_d479_471b_a7cf_1639ed00e82c * (mw4a80c252_89c5_45b0_8232_3fc1dae7329a + mw4ca3f17c_ff33_438f_857f_fff5b7fbd95e) * mwef98751d_9cf8_4ecb_b595_071c7e716acf
146. e20: C3(H2O) fluid => (nothing)
   rate = mw273fa53e_ccdb_403d_9800_4780eff90a1a * mw5a7435f3_c5dc_4710_9083_ed1604500473 * mwef98751d_9cf8_4ecb_b595_071c7e716acf
147. e21: C3(H2O)B fluid => (nothing)
   rate = mwde855912_f957_4171_8738_453d368418c9 * mw5a7435f3_c5dc_4710_9083_ed1604500473 * mwef98751d_9cf8_4ecb_b595_071c7e716acf
148. e22: C3(H2O)H fluid => (nothing)
   rate = mw85fa79f3_097f_4153_8d55_74e003585e9d * mw5a7435f3_c5dc_4710_9083_ed1604500473 * mwef98751d_9cf8_4ecb_b595_071c7e716acf
149. e23: C3(H2O)CR1 fluid => (nothing)
   rate = mwf6a337e6_a575_4113_9550_658de4c02825 * (mw87d53253_ca76_41dc_9b18_e22d40142b57 + mw4ca3f17c_ff33_438f_857f_fff5b7fbd95e) * mwef98751d_9cf8_4ecb_b595_071c7e716acf
150. e24: C3(H2O)Bb fluid => (nothing)
   rate = mwf55d87f2_d2ec_4889_95f4_e962b3ec31e4 * mw5a7435f3_c5dc_4710_9083_ed1604500473 * mwef98751d_9cf8_4ecb_b595_071c7e716acf
151. e25: C3(H2O)BbH fluid => (nothing)
   rate = mw79c40278_a7b8_4d86_81dc_8fcd0d47ea04 * mw5a7435f3_c5dc_4710_9083_ed1604500473 * mwef98751d_9cf8_4ecb_b595_071c7e716acf
152. e26: C3b fluid => (nothing)
   rate = mw6a9728a9_efc8_4fa7_a05a_42207d052670 * mw5a7435f3_c5dc_4710_9083_ed1604500473 * mwef98751d_9cf8_4ecb_b595_071c7e716acf
153. e27: C3bB fluid => (nothing)
   rate = mw608ef759_ad7a_46cf_8c1c_a4575ef46c52 * mw5a7435f3_c5dc_4710_9083_ed1604500473 * mwef98751d_9cf8_4ecb_b595_071c7e716acf
154. e28: C3bH fluid => (nothing)
   rate = mwb8ede798_5b8e_46c7_afa2_bb5006e8c6fd * mw5a7435f3_c5dc_4710_9083_ed1604500473 * mwef98751d_9cf8_4ecb_b595_071c7e716acf
155. e29: C3bCR1 fluid => (nothing)
   rate = mwa321bab6_a2e9_45ab_a8e7_87c3ab55cf9c * (mw87d53253_ca76_41dc_9b18_e22d40142b57 + mw4ca3f17c_ff33_438f_857f_fff5b7fbd95e) * mwef98751d_9cf8_4ecb_b595_071c7e716acf
156. e30: C3bBb fluid => (nothing)
   rate = mw77e9bade_dc51_45f6_ac6a_f3961cb47231 * mw5a7435f3_c5dc_4710_9083_ed1604500473 * mwef98751d_9cf8_4ecb_b595_071c7e716acf
157. e31: C3bBbH fluid => (nothing)
   rate = mwe08aaf96_05e2_4a8c_bab4_1d11a6d27916 * mw5a7435f3_c5dc_4710_9083_ed1604500473 * mwef98751d_9cf8_4ecb_b595_071c7e716acf
158. e32: C3bBbCR1 fluid => (nothing)
   rate = mwab6f4117_64b9_4a3f_9fe5_046dd7dcc4be * (mw87d53253_ca76_41dc_9b18_e22d40142b57 + mw4ca3f17c_ff33_438f_857f_fff5b7fbd95e) * mwef98751d_9cf8_4ecb_b595_071c7e716acf
159. e33: nfC3b => (nothing)
   rate = mw9f5c6ed3_12af_4a59_bd44_23c513388c89 * mw5a7435f3_c5dc_4710_9083_ed1604500473 * mwef98751d_9cf8_4ecb_b595_071c7e716acf
160. e34: nhC3b => (nothing)
   rate = mwabdc7812_3e0b_41dc_b40e_6d109eae274d * mw5a7435f3_c5dc_4710_9083_ed1604500473 * mwef98751d_9cf8_4ecb_b595_071c7e716acf
161. e40: Ba => (nothing)
   rate = mw324e42b5_dfa8_4666_83f4_94ca4a6567c8 * mwaed48be1_8176_40b7_a300_57b95dff0da6 * mwef98751d_9cf8_4ecb_b595_071c7e716acf
162. e41: Bb => (nothing)
   rate = mwbabd4b7e_7e4b_4026_b213_3d929c9f67fb * mwdd96b8e6_a4e6_4aa8_b3aa_71698896844f * mwef98751d_9cf8_4ecb_b595_071c7e716acf
163. e42: C3a => (nothing)
   rate = mwbf29fa06_5b50_45b3_9558_680b846d4c6a * mw1e8bd6ca_d70c_495c_902c_d924001dc288 * mwef98751d_9cf8_4ecb_b595_071c7e716acf
164. e43: C5a => (nothing)
   rate = mw9a3c7834_9cee_437e_94c4_aebceeff7669 * mw0eca22f3_9f69_4c28_8450_109dea301a7e * mwef98751d_9cf8_4ecb_b595_071c7e716acf
165. e50: hC5b7 fluid => (nothing)
   rate = mw79b1ce63_51ab_4c88_a460_e12be49c5a19 * mwd8d71cc2_050d_4b8a_b30b_d1d8bc5dda42 * mwef98751d_9cf8_4ecb_b595_071c7e716acf
166. e51: iC3b fluid => (nothing)
   rate = mw6d8266d0_a349_4673_8370_ebd8f60e57ee * mwf3fb9035_f67a_4a45_a797_5c11abaa0feb * mwef98751d_9cf8_4ecb_b595_071c7e716acf
167. e52: iC3bCR1 fluid => (nothing)
   rate = mwdd00f51a_74b1_4a86_be39_530eff22d37e * (mw87d53253_ca76_41dc_9b18_e22d40142b57 + mw4ca3f17c_ff33_438f_857f_fff5b7fbd95e) * mwef98751d_9cf8_4ecb_b595_071c7e716acf
168. e53: C3dg fluid => (nothing)
   rate = mw48662dbf_b251_423d_a177_6e4be8bd55b7 * mw027ecb11_705b_4ac1_95a3_2055e84871f7 * mwef98751d_9cf8_4ecb_b595_071c7e716acf
169. e54: C5b7 micelle => (nothing)
   rate = mw3f4f4c70_8e9e_4aaa_9a41_603985215f90 * mwd8d71cc2_050d_4b8a_b30b_d1d8bc5dda42 * mwef98751d_9cf8_4ecb_b595_071c7e716acf
170. e55: C5b8 fluid => (nothing)
   rate = mwd29c8155_ac60_4f39_8c55_440d0e111284 * mwd8d71cc2_050d_4b8a_b30b_d1d8bc5dda42 * mwef98751d_9cf8_4ecb_b595_071c7e716acf
171. e56: CnC5b7 fluid => (nothing)
   rate = mw23913c08_8d46_4419_b293_23428518c2b1 * mwd8d71cc2_050d_4b8a_b30b_d1d8bc5dda42 * mwef98751d_9cf8_4ecb_b595_071c7e716acf
172. e57: VnC5b7 fluid => (nothing)
   rate = mw6e1eebae_29d8_403d_bb6f_5531a1320ed2 * mwd8d71cc2_050d_4b8a_b30b_d1d8bc5dda42 * mwef98751d_9cf8_4ecb_b595_071c7e716acf
173. e58: VnC5b8 fluid => (nothing)
   rate = mw2321a44e_49ca_4db9_9099_233db363af8d * mwd8d71cc2_050d_4b8a_b30b_d1d8bc5dda42 * mwef98751d_9cf8_4ecb_b595_071c7e716acf
174. e59: VnC5b9_1 fluid => (nothing)
   rate = mw70dc8038_ce97_4f14_9458_f49661dcd6e4 * mwd8d71cc2_050d_4b8a_b30b_d1d8bc5dda42 * mwef98751d_9cf8_4ecb_b595_071c7e716acf
175. e60: CnC5b8 fluid => (nothing)
   rate = mwa81c95a2_71de_49ae_89f2_b85176d03d5f * mwd8d71cc2_050d_4b8a_b30b_d1d8bc5dda42 * mwef98751d_9cf8_4ecb_b595_071c7e716acf
176. e61: CnC5b9_1 fluid => (nothing)
   rate = mw67bd76c0_52c2_48ce_aeef_63210b2f2f60 * mwd8d71cc2_050d_4b8a_b30b_d1d8bc5dda42 * mwef98751d_9cf8_4ecb_b595_071c7e716acf
177. e62: C5b9_1 fluid => (nothing)
   rate = mwf78c6bc9_e590_44fb_b184_93a21c9a7eb1 * mwd8d71cc2_050d_4b8a_b30b_d1d8bc5dda42 * mwef98751d_9cf8_4ecb_b595_071c7e716acf
178. e70: C3bBb host => Surface host
   rate = mw55d4ced8_ad29_4ed6_a276_20a3c32a3150 * (mw87d53253_ca76_41dc_9b18_e22d40142b57 + mw4ca3f17c_ff33_438f_857f_fff5b7fbd95e) * mwef98751d_9cf8_4ecb_b595_071c7e716acf
179. e71: C3bBbC3b host => Surface host
   rate = mwfe814875_6751_40c8_af2b_d6769d831dfc * (mw87d53253_ca76_41dc_9b18_e22d40142b57 + mw4ca3f17c_ff33_438f_857f_fff5b7fbd95e) * mwef98751d_9cf8_4ecb_b595_071c7e716acf
180. e72: C3bBbC3bCR1 host => Surface host
   rate = mwab053a3e_49bd_4f45_977f_db227fbdb4be * (mw87d53253_ca76_41dc_9b18_e22d40142b57 + mw4ca3f17c_ff33_438f_857f_fff5b7fbd95e) * mwef98751d_9cf8_4ecb_b595_071c7e716acf
181. e73: C3b host => Surface host
   rate = mw9f3aced5_9cd0_4029_9449_510042f076d4 * (mw87d53253_ca76_41dc_9b18_e22d40142b57 + mw4ca3f17c_ff33_438f_857f_fff5b7fbd95e) * mwef98751d_9cf8_4ecb_b595_071c7e716acf
182. e74: C3bBbC3bDAF host => Surface host
   rate = mw0e1fadb2_05f4_4dba_8012_ae1075854417 * (mw87d53253_ca76_41dc_9b18_e22d40142b57 + mw4ca3f17c_ff33_438f_857f_fff5b7fbd95e) * mwef98751d_9cf8_4ecb_b595_071c7e716acf
183. e75: C3bBbC3bH host => Surface host
   rate = mwb776c6b5_d6ae_4614_a249_c952eb798cdf * (mw87d53253_ca76_41dc_9b18_e22d40142b57 + mw4ca3f17c_ff33_438f_857f_fff5b7fbd95e) * mwef98751d_9cf8_4ecb_b595_071c7e716acf
184. e76: C3bBbP host => Surface host
   rate = mw18fb4557_34fe_4ff0_b4e8_2c56baca7316 * (mw87d53253_ca76_41dc_9b18_e22d40142b57 + mw4ca3f17c_ff33_438f_857f_fff5b7fbd95e) * mwef98751d_9cf8_4ecb_b595_071c7e716acf
185. e77: C3bBbC3bP host => Surface host
   rate = mwcd84bc51_91c1_45ae_a937_d0621076ff55 * (mw87d53253_ca76_41dc_9b18_e22d40142b57 + mw4ca3f17c_ff33_438f_857f_fff5b7fbd95e) * mwef98751d_9cf8_4ecb_b595_071c7e716acf
186. e78: C3bBP host => Surface host
   rate = mw7b28ddf2_0a41_4bd7_8cd6_0c4e34b0025e * (mw87d53253_ca76_41dc_9b18_e22d40142b57 + mw4ca3f17c_ff33_438f_857f_fff5b7fbd95e) * mwef98751d_9cf8_4ecb_b595_071c7e716acf
187. e79: iC3b host => Surface host
   rate = mw92a89156_800b_4a8d_8fba_8519690e2dc3 * (mw87d53253_ca76_41dc_9b18_e22d40142b57 + mw4ca3f17c_ff33_438f_857f_fff5b7fbd95e) * mwef98751d_9cf8_4ecb_b595_071c7e716acf
188. e80: iC3bP host => Surface host
   rate = mw4a6cdb0c_c76f_4a91_9684_baaf4026bd39 * (mw87d53253_ca76_41dc_9b18_e22d40142b57 + mw4ca3f17c_ff33_438f_857f_fff5b7fbd95e) * mwef98751d_9cf8_4ecb_b595_071c7e716acf
189. e81: C3bBbC3bPC5 host => Surface host
   rate = mwe610fac2_4ee6_40a4_b4fd_3c0ae93272d8 * (mw87d53253_ca76_41dc_9b18_e22d40142b57 + mw4ca3f17c_ff33_438f_857f_fff5b7fbd95e) * mwef98751d_9cf8_4ecb_b595_071c7e716acf
190. e82: C3bBbC3bC5 host => Surface host
   rate = mw4573f310_42e5_47cb_a1c4_03c62984bbbb * (mw87d53253_ca76_41dc_9b18_e22d40142b57 + mw4ca3f17c_ff33_438f_857f_fff5b7fbd95e) * mwef98751d_9cf8_4ecb_b595_071c7e716acf
191. e83: C3bBbC3bPC5b host => Surface host
   rate = mwbdadcfbc_37dd_4df8_9add_c49c25d1af96 * (mw87d53253_ca76_41dc_9b18_e22d40142b57 + mw4ca3f17c_ff33_438f_857f_fff5b7fbd95e) * mwef98751d_9cf8_4ecb_b595_071c7e716acf
192. e84: C3bBbC3bC5b host => Surface host
   rate = mw0890ae34_4b8a_4144_bbd1_a7241ff428f3 * (mw87d53253_ca76_41dc_9b18_e22d40142b57 + mw4ca3f17c_ff33_438f_857f_fff5b7fbd95e) * mwef98751d_9cf8_4ecb_b595_071c7e716acf
193. e85: C3bBbC3bPC5bC6 host => Surface host
   rate = mw0e7b3638_eb24_4015_9297_e099c3dea2a9 * (mw87d53253_ca76_41dc_9b18_e22d40142b57 + mw4ca3f17c_ff33_438f_857f_fff5b7fbd95e) * mwef98751d_9cf8_4ecb_b595_071c7e716acf
194. e86: C3bBbC3bC5bC6 host => Surface host
   rate = mw571b845b_bd5c_4c9a_8570_0bb6c7eeb649 * (mw87d53253_ca76_41dc_9b18_e22d40142b57 + mw4ca3f17c_ff33_438f_857f_fff5b7fbd95e) * mwef98751d_9cf8_4ecb_b595_071c7e716acf
195. e87: C5b7 host => Surface host
   rate = mw5cad73b3_3cee_4c20_90df_648c11966703 * (mw87d53253_ca76_41dc_9b18_e22d40142b57 + mw4ca3f17c_ff33_438f_857f_fff5b7fbd95e) * mwef98751d_9cf8_4ecb_b595_071c7e716acf
196. e88: C3bCR1 host => Surface host
   rate = mw3c8192b3_56e0_4c6a_a3e6_df732374c78e * (mw87d53253_ca76_41dc_9b18_e22d40142b57 + mw4ca3f17c_ff33_438f_857f_fff5b7fbd95e) * mwef98751d_9cf8_4ecb_b595_071c7e716acf
197. e89: C3bH host => Surface host
   rate = mw1d4b2b2e_4042_47f8_a4bb_3299721f2230 * (mw87d53253_ca76_41dc_9b18_e22d40142b57 + mw4ca3f17c_ff33_438f_857f_fff5b7fbd95e) * mwef98751d_9cf8_4ecb_b595_071c7e716acf
198. e90: C3bB host => Surface host
   rate = mwdb41822f_a238_4ba7_8b79_a9bf41b521ec * (mw87d53253_ca76_41dc_9b18_e22d40142b57 + mw4ca3f17c_ff33_438f_857f_fff5b7fbd95e) * mwef98751d_9cf8_4ecb_b595_071c7e716acf
199. e91: C3bBbH host => Surface host
   rate = mwe3ea3c89_328c_4b6e_b7a1_0bddff9ce9f2 * (mw87d53253_ca76_41dc_9b18_e22d40142b57 + mw4ca3f17c_ff33_438f_857f_fff5b7fbd95e) * mwef98751d_9cf8_4ecb_b595_071c7e716acf
200. e92: C3bBbCR1 host => Surface host
   rate = mw8da08d36_4420_4d64_b336_a6916df622e0 * (mw87d53253_ca76_41dc_9b18_e22d40142b57 + mw4ca3f17c_ff33_438f_857f_fff5b7fbd95e) * mwef98751d_9cf8_4ecb_b595_071c7e716acf
201. e93: C3bBbDAF host => Surface host
   rate = mw68bf421c_bea5_474b_adcc_60a9a55e1a98 * (mw87d53253_ca76_41dc_9b18_e22d40142b57 + mw4ca3f17c_ff33_438f_857f_fff5b7fbd95e) * mwef98751d_9cf8_4ecb_b595_071c7e716acf
202. e94: iC3bCR1 host => Surface host
   rate = mw8bcd4844_12f2_44f8_8081_2eff62522a77 * (mw87d53253_ca76_41dc_9b18_e22d40142b57 + mw4ca3f17c_ff33_438f_857f_fff5b7fbd95e) * mwef98751d_9cf8_4ecb_b595_071c7e716acf
203. e95: C3dg host => Surface host
   rate = mw7a422ae4_a532_4deb_a9a5_6b67f23c2a50 * (mw87d53253_ca76_41dc_9b18_e22d40142b57 + mw4ca3f17c_ff33_438f_857f_fff5b7fbd95e) * mwef98751d_9cf8_4ecb_b595_071c7e716acf
204. e96: C5b8 host => Surface host
   rate = mw504d23f0_0d5d_43e1_9d05_1898ae6b302a * (mw87d53253_ca76_41dc_9b18_e22d40142b57 + mw4ca3f17c_ff33_438f_857f_fff5b7fbd95e) * mwef98751d_9cf8_4ecb_b595_071c7e716acf
205. e97: C5b9_1 host => Surface host
   rate = mw2e6d2a87_5c55_4781_8fdb_5b7492da4c35 * (mw87d53253_ca76_41dc_9b18_e22d40142b57 + mw4ca3f17c_ff33_438f_857f_fff5b7fbd95e) * mwef98751d_9cf8_4ecb_b595_071c7e716acf
206. e98: C5b9_2 host => Surface host
   rate = mw0d40ead7_7809_45b0_a89a_5de4a6d1e08b * (mw87d53253_ca76_41dc_9b18_e22d40142b57 + mw4ca3f17c_ff33_438f_857f_fff5b7fbd95e) * mwef98751d_9cf8_4ecb_b595_071c7e716acf
207. e99: C5b9_3 host => Surface host
   rate = mwbb4f57b2_2613_4ecd_a5ee_902a7fd5a1d5 * (mw87d53253_ca76_41dc_9b18_e22d40142b57 + mw4ca3f17c_ff33_438f_857f_fff5b7fbd95e) * mwef98751d_9cf8_4ecb_b595_071c7e716acf
208. e100: C5b9_4 host => Surface host
   rate = mw457c13a0_37c5_4c23_bf1e_164cb8366d04 * (mw87d53253_ca76_41dc_9b18_e22d40142b57 + mw4ca3f17c_ff33_438f_857f_fff5b7fbd95e) * mwef98751d_9cf8_4ecb_b595_071c7e716acf
209. e101: C5b9_5 host => Surface host
   rate = mw75cd79c3_a5d3_408e_86f5_c5c6b55d2511 * (mw87d53253_ca76_41dc_9b18_e22d40142b57 + mw4ca3f17c_ff33_438f_857f_fff5b7fbd95e) * mwef98751d_9cf8_4ecb_b595_071c7e716acf
210. e102: C5b9_6 host => Surface host
   rate = mw3e23e5b3_15bb_4865_94b9_299046c51a65 * (mw87d53253_ca76_41dc_9b18_e22d40142b57 + mw4ca3f17c_ff33_438f_857f_fff5b7fbd95e) * mwef98751d_9cf8_4ecb_b595_071c7e716acf
211. e103: C5b9_7 host => Surface host
   rate = mw3bb023e0_fb8b_457d_b368_01639e345c6c * (mw87d53253_ca76_41dc_9b18_e22d40142b57 + mw4ca3f17c_ff33_438f_857f_fff5b7fbd95e) * mwef98751d_9cf8_4ecb_b595_071c7e716acf

This is Caruso2020 - Alternative Complement Pathway model (BioModels MODEL2206230002).



SBML export of the Alternative Complement Pathway model published by Caruso et al. 2020 (part 2 of 3)